Relations of Homo sapiens RAD21 in PhosphoSitePlus, through Pathway Commons

RAD21 has its phosphorylation controlled by PLK1 [PMID 11509732, 11931760, 15241476, 15737063, 18452278, 18669648 and 11 more].